hsa-miR-374b-5p
Organism: Homo sapiens
Identifier: MIMAT0004955

Regulation collected from pathway and interaction resources:
1. NFATC1 (Nuclear factor of activated T-cells, cytoplasmic 1) induces transcription of hsa-miR-374b-5p [TransmiR; PMID 24335970]